Organism: Ruegeria sp. (strain TM1040) (Silicibacter sp.)

Member: Phosphate acyltransferase, gene plsX (TM1040_0915), UniProt Q1GI68, EC 2.3.1.274
  a fatty acyl-[ACP] + phosphate = an acyl phosphate + holo-[ACP] [RHEA:42292]
  Location: Cytoplasm
  Function: Catalyzes the reversible formation of acyl-phosphate (acyl-PO(4)) from acyl-[acyl-carrier-protein] (acyl-ACP). This enzyme utilizes acyl-ACP as fatty acyl donor, but not acyl-CoA.
  Evidence for the pathway: by sequence model
Member: Glycerol-3-phosphate acyltransferase, gene plsY (TM1040_3073), UniProt Q1GMR9, EC 2.3.1.275
  an acyl phosphate + sn-glycerol 3-phosphate = a 1-acyl-sn-glycero-3-phosphate + phosphate [RHEA:34075]
  Location: Cell inner membrane; Multi-pass membrane protein
  Evidence for the pathway: by sequence model

Pathway: phospholipid metabolism (lipid metabolism) in Ruegeria sp. (strain TM1040) (Silicibacter sp.).
